precorrin-6B (cpd40022) in ModelSEED biochemistry

formula C44H49N4O16, charge -7; SMILES C[C@@]1(CC(=O)[O-])C2=[NH+]C(=C1CCC(=O)[O-])C[C@]1(C)N/C(=C\C3=N[C@H]([C@H](CC(=O)[O-])[C@@]3(C)CCC(=O)[O-])[C@]3(C)N/C(=C\2)[C@@H](CCC(=O)[O-])[C@]3(C)CC(=O)[O-])C(CCC(=O)[O-])=C1CC(=O)[O-]; InChIKey NWRSYSRVTYBWJV-WFECKALKSA-G

ChEBI 58532

Consumed in:
- 2 S-Adenosyl-L-methionine + precorrin-6B <=> CO2 + 2 S-Adenosyl-homocysteine + 2 H+ + Precorrin 8 (rxn49143)
- NADP + precorrin-6B <=> NADPH + H+ + Precorrin 6A (rxn49545)
- S-Adenosyl-L-methionine + precorrin-6B <=> CO2 + S-Adenosyl-homocysteine + precorrin-7 (rxn50384)